Cell type: Phloem pole pericycle, root
Species: Arabidopsis thaliana
Database: GreenCells
Tissue: root

Markers from single-cell data (lncRNA) (19):
- STRG.18713
- EL0097
- STRG.11353
- STRG.6642
- STRG.20123
- STRG.5095
- STRG.13682
- STRG.10384
- STRG.21711
- ATHA_LNC000532
- AT3G06355 (ncRNA)
- ATHA_LNC000689
- STRG.13330
- STRG.4804
- STRG.699
- STRG.13431
- ATHA_LNC000566
- AT5G09765 (ncRNA)
- AT2G08820 (ncRNA)
